Ubrogepant Predicted Metabolism Pathway (SMP0174621, PW176296)

Organism: Homo sapiens
Category: Metabolic

Summary
Metabolites of Ubrogepant are predicted with biotransformer.

Proteins
Cytochrome P450 3A4 (CYP3A4, P08684)

Compounds and other labels in the diagram
Liver

References
PMID 35536252, PMID 11181494, PMID 3460094, PMID 3267210